iECD_1391: Transport, Outer Membrane Porin (part 1 of 2)
Organism: Escherichia coli BL21(DE3)
271 reactions and 7 genes.

1. 23cAMP transport via diffusion (extracellular to periplasm)
   2',3'-Cyclic AMP [extracellular space] ⇌ 2',3'-Cyclic AMP [periplasm]
   Genes: phoE [ECD_00238] or ompF [ECD_00933] or ompN [ECD_01348] or ompC [ECD_02142]

2. 23cCMP transport via diffusion (extracellular to periplasm)
   2',3'-Cyclic CMP [extracellular space] ⇌ 2',3'-Cyclic CMP [periplasm]
   Genes: phoE [ECD_00238] or ompF [ECD_00933] or ompN [ECD_01348] or ompC [ECD_02142]

3. 23cGMP transport via diffusion (extracellular to periplasm)
   2',3'-Cyclic GMP [extracellular space] ⇌ 2',3'-Cyclic GMP [periplasm]
   Genes: phoE [ECD_00238] or ompF [ECD_00933] or ompN [ECD_01348] or ompC [ECD_02142]

4. 23cUMP transport via diffusion (extracellular to periplasm)
   2',3'-Cyclic UMP [extracellular space] ⇌ 2',3'-Cyclic UMP [periplasm]
   Genes: phoE [ECD_00238] or ompF [ECD_00933] or ompN [ECD_01348] or ompC [ECD_02142]

5. 2,3-diaminopropionate transport via diffusion
   2,3-diaminopropionate [extracellular space] ⇌ 2,3-diaminopropionate [periplasm]
   Genes: phoE [ECD_00238] or ompF [ECD_00933] or ompN [ECD_01348] or ompC [ECD_02142]

6. Meso-2,6-Diaminoheptanedioate transport via diffusion (extracellular to periplasm)
   Meso-2,6-Diaminoheptanedioate [extracellular space] ⇌ Meso-2,6-Diaminoheptanedioate [periplasm]
   Genes: phoE [ECD_00238] or ompF [ECD_00933] or ompN [ECD_01348] or ompC [ECD_02142]

7. (R)-Propane-1,2-diol transport via diffusion (extracellular to periplasm)
   (R)-Propane-1,2-diol [extracellular space] ⇌ (R)-Propane-1,2-diol [periplasm]
   Genes: phoE [ECD_00238] or ompF [ECD_00933] or ompN [ECD_01348] or ompC [ECD_02142]

8. (S)-Propane-1,2-diol transport via diffusion (extracellular to periplasm)
   (S)-Propane-1,2-diol [extracellular space] ⇌ (S)-Propane-1,2-diol [periplasm]
   Genes: phoE [ECD_00238] or ompF [ECD_00933] or ompN [ECD_01348] or ompC [ECD_02142]

9. Dihydroxyphenylacetaldehyde transport via diffusion (extracellular to periplasm)
   3,4-Dihydroxyphenylacetaldehyde [extracellular space] ⇌ 3,4-Dihydroxyphenylacetaldehyde [periplasm]
   Genes: phoE [ECD_00238] or ompF [ECD_00933] or ompN [ECD_01348] or ompC [ECD_02142]

10. 3AMP transport via diffusion (extracellular to periplasm)
   3 AMP [extracellular space] ⇌ 3 AMP [periplasm]
   Genes: phoE [ECD_00238] or ompF [ECD_00933] or ompN [ECD_01348] or ompC [ECD_02142]

11. 3CMP transport via diffusion (extracellular to periplasm)
   3 CMP [extracellular space] ⇌ 3 CMP [periplasm]
   Genes: phoE [ECD_00238] or ompF [ECD_00933] or ompN [ECD_01348] or ompC [ECD_02142]

12. 3GMP transport via diffusion (extracellular to periplasm)
   Guanosine 3 phosphate [extracellular space] ⇌ Guanosine 3 phosphate [periplasm]
   Genes: ompF [ECD_00933] or ompN [ECD_01348] or ompC [ECD_02142] or phoE [ECD_00238]

13. 3-hydroxypropionate transport via diffusion (extracellular to periplasm)
   3-Hydroxypropanoate [extracellular space] ⇌ 3-Hydroxypropanoate [periplasm]
   Genes: ompN [ECD_01348] or ompF [ECD_00933] or ompC [ECD_02142] or phoE [ECD_00238]

14. 4-aminobutyrate transport via diffusion (extracellular to periplasm)
   4-Aminobutanoate [extracellular space] ⇌ 4-Aminobutanoate [periplasm]
   Genes: phoE [ECD_00238] or ompF [ECD_00933] or ompN [ECD_01348] or ompC [ECD_02142]

15. Acetoacetate transport via diffusion (extracellular to periplasm)
   Acetoacetate [extracellular space] ⇌ Acetoacetate [periplasm]
   Genes: phoE [ECD_00238] or ompF [ECD_00933] or ompN [ECD_01348] or ompC [ECD_02142]

16. Acetaldehyde transport via diffusion (extracellular to periplasm)
   Acetaldehyde [extracellular space] ⇌ Acetaldehyde [periplasm]
   Genes: phoE [ECD_00238] or ompF [ECD_00933] or ompN [ECD_01348] or ompC [ECD_02142]

17. LalaDgluMdap (tripeptide) transport via diffusion (extracellular to periplasm)
   L-alanine-D-glutamate-meso-2,6-diaminoheptanedioate [extracellular space] ⇌ L-alanine-D-glutamate-meso-2,6-diaminoheptanedioate [periplasm]
   Genes: phoE [ECD_00238] or ompF [ECD_00933] or ompN [ECD_01348] or ompC [ECD_02142]

18. N-acetyl-D-galactosamine 1-phosphate transport via diffusion (extracellular to periplasm)
   N-Acetyl-D-galactosamine 1-phosphate [extracellular space] ⇌ N-Acetyl-D-galactosamine 1-phosphate [periplasm]
   Genes: phoE [ECD_00238] or ompF [ECD_00933] or ompN [ECD_01348] or ompC [ECD_02142]

19. 3UMP transport via diffusion (extracellular to periplasm)
   3 UMP [extracellular space] ⇌ 3 UMP [periplasm]
   Genes: phoE [ECD_00238] or ompF [ECD_00933] or ompN [ECD_01348] or ompC [ECD_02142]

20. N-acetyl-D-galactosamine transport via diffusion (extracellular to periplasm)
   N-Acetyl-D-galactosamine [extracellular space] ⇌ N-Acetyl-D-galactosamine [periplasm]
   Genes: phoE [ECD_00238] or ompF [ECD_00933] or ompN [ECD_01348] or ompC [ECD_02142]

21. N-acetyl-D-glucosamine 1-phosphate transport via diffusion (extracellular to periplasm)
   N-Acetyl-D-glucosamine 1-phosphate [extracellular space] ⇌ N-Acetyl-D-glucosamine 1-phosphate [periplasm]
   Genes: phoE [ECD_00238] or ompF [ECD_00933] or ompN [ECD_01348] or ompC [ECD_02142]

22. 4-hydroxyphenylacetaldehyde transport via diffusion (extracellular to periplasm)
   4-Hydroxyphenylacetaldehyde [extracellular space] ⇌ 4-Hydroxyphenylacetaldehyde [periplasm]
   Genes: phoE [ECD_00238] or ompF [ECD_00933] or ompN [ECD_01348] or ompC [ECD_02142]

23. N-Acetyl-D-glucosamine transport via diffusion (extracellular to periplasm)
   N-Acetyl-D-glucosamine [extracellular space] ⇌ N-Acetyl-D-glucosamine [periplasm]
   Genes: phoE [ECD_00238] or ompF [ECD_00933] or ompN [ECD_01348] or ompC [ECD_02142]

24. LalaDgluMdapDala (pentapeptide) transport via diffusion (extracellular to periplasm)
   L-alanine-D-glutamate-meso-2,6-diaminoheptanedioate-D-alanine [extracellular space] ⇌ L-alanine-D-glutamate-meso-2,6-diaminoheptanedioate-D-alanine [periplasm]
   Genes: phoE [ECD_00238] or ompF [ECD_00933] or ompN [ECD_01348] or ompC [ECD_02142]

25. 5-Dehydro-D-gluconate transport via diffusion (extracellular to periplasm)
   5-Dehydro-D-gluconate [extracellular space] ⇌ 5-Dehydro-D-gluconate [periplasm]
   Genes: phoE [ECD_00238] or ompF [ECD_00933] or ompC [ECD_02142] or ompN [ECD_01348]

26. 5-Methylthio-D-ribose transport via proton diffusion (extracellular to periplasm)
   5-Methylthio-D-ribose [extracellular space] ⇌ 5-Methylthio-D-ribose [periplasm]
   Genes: ompN [ECD_01348] or ompF [ECD_00933] or ompC [ECD_02142] or phoE [ECD_00238]

27. N-acetyl-D-mannosamine transport via diffusion (extracellular to periplasm)
   N-Acetyl-D-mannosamine [extracellular space] ⇌ N-Acetyl-D-mannosamine [periplasm]
   Genes: phoE [ECD_00238] or ompF [ECD_00933] or ompN [ECD_01348] or ompC [ECD_02142]

28. N-acetylmuramate transport via diffusion (extracellular to periplasm)
   N-Acetylmuramate [extracellular space] → N-Acetylmuramate [periplasm]
   Genes: phoE [ECD_00238] or ompF [ECD_00933] or ompN [ECD_01348] or ompC [ECD_02142]

29. Agmatine transport via diffusion (extracellular to periplasm)
   Agmatine [extracellular space] ⇌ Agmatine [periplasm]
   Genes: phoE [ECD_00238] or ompF [ECD_00933] or ompN [ECD_01348] or ompC [ECD_02142]

30. O-Acetyl-L-serine transport via diffusion (extracellular to periplasm)
   O-Acetyl-L-serine [extracellular space] ⇌ O-Acetyl-L-serine [periplasm]
   Genes: ompN [ECD_01348] or ompC [ECD_02142] or phoE [ECD_00238] or ompF [ECD_00933]

31. Acetate transport via diffusion (extracellular to periplasm)
   Acetate [extracellular space] ⇌ Acetate [periplasm]
   Genes: phoE [ECD_00238] or ompF [ECD_00933] or ompN [ECD_01348] or ompC [ECD_02142]

32. Alpha-ketoglutarate transport via diffusion (extracellular to periplasm)
   2-Oxoglutarate [extracellular space] ⇌ 2-Oxoglutarate [periplasm]
   Genes: phoE [ECD_00238] or ompF [ECD_00933] or ompN [ECD_01348] or ompC [ECD_02142]

33. Adenine transport via diffusion (extracellular to periplasm)
   Adenine [extracellular space] ⇌ Adenine [periplasm]
   Genes: phoE [ECD_00238] or ompF [ECD_00933] or ompN [ECD_01348] or ompC [ECD_02142]

34. D-alanyl-D-alanine (DalaDala) transport via diffusion (extracellular to periplasm)
   D-Alanyl-D-alanine [extracellular space] ⇌ D-Alanyl-D-alanine [periplasm]
   Genes: phoE [ECD_00238] or ompF [ECD_00933] or ompN [ECD_01348] or ompC [ECD_02142]

35. L-alanine transport via diffusion (extracellular to periplasm)
   L-Alanine [extracellular space] ⇌ L-Alanine [periplasm]
   Genes: phoE [ECD_00238] or ompF [ECD_00933] or ompN [ECD_01348] or ompC [ECD_02142]

36. Allantoin transport via diffusion (extracellular to periplasm)
   Allantoin [extracellular space] ⇌ Allantoin [periplasm]
   Genes: phoE [ECD_00238] or ompF [ECD_00933] or ompN [ECD_01348] or ompC [ECD_02142]

37. Allose transport via diffusion (extracellular to periplasm)
   D-Allose [extracellular space] ⇌ D-Allose [periplasm]
   Genes: phoE [ECD_00238] or ompF [ECD_00933] or ompN [ECD_01348] or ompC [ECD_02142]

38. Arbutin transport via diffusion (extracellular to periplasm)
   Arbutin [extracellular space] → Arbutin [periplasm]
   Genes: ompC [ECD_02142] or ompN [ECD_01348] or phoE [ECD_00238] or ompF [ECD_00933]

39. L-arabinose transport via diffusion (extracellular to periplasm)
   L-Arabinose [extracellular space] ⇌ L-Arabinose [periplasm]
   Genes: phoE [ECD_00238] or ompF [ECD_00933] or ompN [ECD_01348] or ompC [ECD_02142]

40. AMP transport via diffusion (extracellular to periplasm)
   AMP [extracellular space] ⇌ AMP [periplasm]
   Genes: ompC [ECD_02142] or ompF [ECD_00933] or ompN [ECD_01348] or phoE [ECD_00238]

41. GlcNAc-anhMurNAc transport via diffusion (extracellular to periplasm)
   N-Acetyl-D-glucosamine(anhydrous)N-Acetylmuramic acid [extracellular space] ⇌ N-Acetyl-D-glucosamine(anhydrous)N-Acetylmuramic acid [periplasm]
   Genes: phoE [ECD_00238] or ompF [ECD_00933] or ompN [ECD_01348] or ompC [ECD_02142]

42. L-arginine transport via diffusion (extracellular to periplasm)
   L-Arginine [extracellular space] ⇌ L-Arginine [periplasm]
   Genes: phoE [ECD_00238] or ompF [ECD_00933] or ompN [ECD_01348] or ompC [ECD_02142]

43. L-ascorbate transport via diffusion (extracellular to periplasm)
   L-Ascorbate [extracellular space] ⇌ L-Ascorbate [periplasm]
   Genes: phoE [ECD_00238] or ompF [ECD_00933] or ompN [ECD_01348] or ompC [ECD_02142]

44. L-asparagine transport via diffusion (extracellular to periplasm)
   L-Asparagine [extracellular space] ⇌ L-Asparagine [periplasm]
   Genes: phoE [ECD_00238] or ompF [ECD_00933] or ompN [ECD_01348] or ompC [ECD_02142]

45. Arsenite transport via diffusion (extracellular to periplasm)
   Arsenite [extracellular space] ⇌ Arsenite [periplasm]
   Genes: phoE [ECD_00238] or ompF [ECD_00933] or ompN [ECD_01348] or ompC [ECD_02142]

46. L-aspartate transport via diffusion (extracellular to periplasm)
   L-Aspartate [extracellular space] ⇌ L-Aspartate [periplasm]
   Genes: phoE [ECD_00238] or ompF [ECD_00933] or ompN [ECD_01348] or ompC [ECD_02142]

47. L-Cysteinylglycine transport via diffusion (extracellular to periplasm)
   Cys Gly [extracellular space] ⇌ Cys Gly [periplasm]
   Genes: phoE [ECD_00238] or ompF [ECD_00933] or ompN [ECD_01348] or ompC [ECD_02142]

48. Beta-alanine transport via diffusion (extracellular to periplasm)
   Beta-Alanine [extracellular space] ⇌ Beta-Alanine [periplasm]
   Genes: phoE [ECD_00238] or ompF [ECD_00933] or ompN [ECD_01348] or ompC [ECD_02142]

49. Choline transport via diffusion (extracellular to periplasm)
   Choline [extracellular space] ⇌ Choline [periplasm]
   Genes: phoE [ECD_00238] or ompF [ECD_00933] or ompN [ECD_01348] or ompC [ECD_02142]

50. Biotin transport via diffusion (extracellular to periplasm)
   Biotin [extracellular space] ⇌ Biotin [periplasm]
   Genes: ompC [ECD_02142] or ompN [ECD_01348] or phoE [ECD_00238] or ompF [ECD_00933]

51. Chitobiose transport via diffusion (extracellular to periplasm)
   N,N'-diacetylchitobiose [extracellular space] ⇌ N,N'-diacetylchitobiose [periplasm]
   Genes: ompC [ECD_02142] or ompF [ECD_00933] or ompN [ECD_01348] or phoE [ECD_00238]

52. Butanesulfonate transport via diffusion (extracellular to periplasm)
   Butanesulfonate [extracellular space] ⇌ Butanesulfonate [periplasm]
   Genes: phoE [ECD_00238] or ompF [ECD_00933] or ompN [ECD_01348] or ompC [ECD_02142]

53. Butyrate transport via diffusion (extracellular to periplasm)
   Butyrate (n-C4:0) [extracellular space] ⇌ Butyrate (n-C4:0) [periplasm]
   Genes: phoE [ECD_00238] or ompF [ECD_00933] or ompN [ECD_01348] or ompC [ECD_02142]

54. Citrate transport via diffusion (extracellular to periplasm)
   Citrate [extracellular space] ⇌ Citrate [periplasm]
   Genes: phoE [ECD_00238] or ompF [ECD_00933] or ompN [ECD_01348] or ompC [ECD_02142]

55. Calcium (Ca+2) transport via diffusion (extracellular to periplasm), EC 3.6.3.8
   Calcium [extracellular space] ⇌ Calcium [periplasm]
   Genes: phoE [ECD_00238] or ompF [ECD_00933] or ompN [ECD_01348] or ompC [ECD_02142]

56. Chloride (Cl-1) transport via diffusion (extracellular to periplasm)
   Chloride [extracellular space] ⇌ Chloride [periplasm]
   Genes: phoE [ECD_00238] or ompF [ECD_00933] or ompN [ECD_01348] or ompC [ECD_02142]

57. CMP transport via diffusion (extracellular to periplasm)
   CMP [extracellular space] ⇌ CMP [periplasm]
   Genes: phoE [ECD_00238] or ompF [ECD_00933] or ompN [ECD_01348] or ompC [ECD_02142]

58. Chloramphenicol transport via diffusion (extracellular to periplasm)
   Chloramphenicol [extracellular space] ⇌ Chloramphenicol [periplasm]
   Genes: ompN [ECD_01348] or ompC [ECD_02142] or ompF [ECD_00933] or phoE [ECD_00238]

59. Cadmium (Cd+2) transport via diffusion (extracellular to periplasm)
   Cadmium [extracellular space] ⇌ Cadmium [periplasm]
   Genes: phoE [ECD_00238] or ompF [ECD_00933] or ompN [ECD_01348] or ompC [ECD_02142]

60. CO2 transport via diffusion (extracellular to periplasm)
   CO2 [extracellular space] ⇌ CO2 [periplasm]
   Genes: phoE [ECD_00238] or ompF [ECD_00933] or ompN [ECD_01348] or ompC [ECD_02142]

61. Cobalt (Co+2) transport via diffusion (extracellular to periplasm)
   Co2+ [extracellular space] ⇌ Co2+ [periplasm]
   Genes: phoE [ECD_00238] or ompF [ECD_00933] or ompN [ECD_01348] or ompC [ECD_02142]

62. Cytidine transport via diffusion (extracellular to periplasm)
   Cytidine [extracellular space] ⇌ Cytidine [periplasm]
   Genes: phoE [ECD_00238] or ompF [ECD_00933] or ompN [ECD_01348] or ompC [ECD_02142]

63. D-carnitine transport via diffusion (extracellular to periplasm)
   D-Carnitine [extracellular space] ⇌ D-Carnitine [periplasm]
   Genes: ompN [ECD_01348] or ompC [ECD_02142] or ompF [ECD_00933] or phoE [ECD_00238]

64. D-lactate transport via diffusion (extracellular to periplasm)
   D-Lactate [extracellular space] ⇌ D-Lactate [periplasm]
   Genes: phoE [ECD_00238] or ompF [ECD_00933] or ompN [ECD_01348] or ompC [ECD_02142]

65. L-carnitine transport via diffusion (extracellular to periplasm)
   L-Carnitine [extracellular space] ⇌ L-Carnitine [periplasm]
   Genes: phoE [ECD_00238] or ompF [ECD_00933] or ompN [ECD_01348] or ompC [ECD_02142]

66. Cytosine transport via diffusion (extracellular to periplasm)
   Cytosine [extracellular space] ⇌ Cytosine [periplasm]
   Genes: phoE [ECD_00238] or ompF [ECD_00933] or ompN [ECD_01348] or ompC [ECD_02142]

67. D-Alanine transport via diffusion (extracellular to periplasm)
   D-Alanine [extracellular space] ⇌ D-Alanine [periplasm]
   Genes: phoE [ECD_00238] or ompF [ECD_00933] or ompN [ECD_01348] or ompC [ECD_02142]

68. DAMP transport via diffusion (extracellular to periplasm)
   DAMP [extracellular space] ⇌ DAMP [periplasm]
   Genes: phoE [ECD_00238] or ompF [ECD_00933] or ompN [ECD_01348] or ompC [ECD_02142]

69. Copper (Cu+2) transport via diffusion (extracellular to periplasm)
   Copper [extracellular space] ⇌ Copper [periplasm]
   Genes: ompC [ECD_02142] or phoE [ECD_00238] or ompF [ECD_00933] or ompN [ECD_01348]

70. 1,5-Diaminopentane transport via diffusion (extracellular to periplasm)
   1,5-Diaminopentane [extracellular space] ⇌ 1,5-Diaminopentane [periplasm]
   Genes: phoE [ECD_00238] or ompF [ECD_00933] or ompN [ECD_01348] or ompC [ECD_02142]

71. Copper (Cu+1) transport via diffusion (extracellular to periplasm)
   Cu+ [extracellular space] ⇌ Cu+ [periplasm]
   Genes: phoE [ECD_00238] or ompF [ECD_00933] or ompN [ECD_01348] or ompC [ECD_02142]

72. Cyanide transport via diffusion (extracellular to periplasm)
   Hydrogen cyanide [extracellular space] ⇌ Hydrogen cyanide [periplasm]
   Genes: phoE [ECD_00238] or ompF [ECD_00933] or ompN [ECD_01348] or ompC [ECD_02142]

73. Cyanate transport via diffusion (extracellular to periplasm)
   Cyanate [extracellular space] ⇌ Cyanate [periplasm]
   Genes: phoE [ECD_00238] or ompF [ECD_00933] or ompN [ECD_01348] or ompC [ECD_02142]

74. D-cysteine transport via diffusion (extracellular to periplasm)
   D-Cysteine [extracellular space] ⇌ D-Cysteine [periplasm]
   Genes: phoE [ECD_00238] or ompF [ECD_00933] or ompN [ECD_01348] or ompC [ECD_02142]

75. Decanoate transport via diffusion (extracellular to periplasm)
   Decanoate (n-C10:0) [extracellular space] ⇌ Decanoate (n-C10:0) [periplasm]
   Genes: phoE [ECD_00238] or ompF [ECD_00933] or ompN [ECD_01348] or ompC [ECD_02142]

76. DCMP transport via diffusion (extracellular to periplasm)
   DCMP [extracellular space] ⇌ DCMP [periplasm]
   Genes: phoE [ECD_00238] or ompF [ECD_00933] or ompN [ECD_01348] or ompC [ECD_02142]

77. L-cysteine transport via diffusion (extracellular to periplasm)
   L-Cysteine [extracellular space] ⇌ L-Cysteine [periplasm]
   Genes: phoE [ECD_00238] or ompF [ECD_00933] or ompN [ECD_01348] or ompC [ECD_02142]

78. 2-dehydro-3-deoxy-D-gluconate transport via diffusion (extracellular to periplasm)
   2-Dehydro-3-deoxy-D-gluconate [extracellular space] ⇌ 2-Dehydro-3-deoxy-D-gluconate [periplasm]
   Genes: ompF [ECD_00933] or ompN [ECD_01348] or ompC [ECD_02142] or phoE [ECD_00238]

79. Dihydroxyacetone transport via diffusion (extracellular to periplasm)
   Dihydroxyacetone [extracellular space] ⇌ Dihydroxyacetone [periplasm]
   Genes: phoE [ECD_00238] or ompF [ECD_00933] or ompN [ECD_01348] or ompC [ECD_02142]

80. DGMP transport via diffusion (extracellular to periplasm)
   DGMP [extracellular space] ⇌ DGMP [periplasm]
   Genes: phoE [ECD_00238] or ompF [ECD_00933] or ompN [ECD_01348] or ompC [ECD_02142]

81. Deoxyguanosine transport via diffusion (extracellular to periplasm)
   Deoxyguanosine [extracellular space] ⇌ Deoxyguanosine [periplasm]
   Genes: phoE [ECD_00238] or ompF [ECD_00933] or ompN [ECD_01348] or ompC [ECD_02142]

82. Ethanolamine transport via diffusion (extracellular)
   Ethanolamine [extracellular space] ⇌ Ethanolamine [periplasm]
   Genes: phoE [ECD_00238] or ompF [ECD_00933] or ompN [ECD_01348] or ompC [ECD_02142]

83. Ethanesulfonate transport via diffusion (extracellular to periplasm)
   Ethanesulfonate [extracellular space] ⇌ Ethanesulfonate [periplasm]
   Genes: phoE [ECD_00238] or ompF [ECD_00933] or ompN [ECD_01348] or ompC [ECD_02142]

84. D-serine transport via diffusion (extracellular to periplasm)
   D-Serine [extracellular space] ⇌ D-Serine [periplasm]
   Genes: phoE [ECD_00238] or ompF [ECD_00933] or ompN [ECD_01348] or ompC [ECD_02142]

85. DIMP transport via diffusion (extracellular to periplasm)
   DIMP C10H12N4O7P [extracellular space] ⇌ DIMP C10H12N4O7P [periplasm]
   Genes: phoE [ECD_00238] or ompF [ECD_00933] or ompN [ECD_01348] or ompC [ECD_02142]

86. Ethanol transport via diffusion (extracellular to periplasm)
   Ethanol [extracellular space] ⇌ Ethanol [periplasm]
   Genes: phoE [ECD_00238] or ompF [ECD_00933] or ompN [ECD_01348] or ompC [ECD_02142]

87. Fructose 6-phosphate transport via diffusion (extracellular to periplasm)
   D-Fructose 6-phosphate [extracellular space] ⇌ D-Fructose 6-phosphate [periplasm]
   Genes: phoE [ECD_00238] or ompF [ECD_00933] or ompN [ECD_01348] or ompC [ECD_02142]

88. Deoxyinosine transport via diffusion (extracellular to periplasm)
   Deoxyinosine [extracellular space] ⇌ Deoxyinosine [periplasm]
   Genes: phoE [ECD_00238] or ompF [ECD_00933] or ompN [ECD_01348] or ompC [ECD_02142]

89. Dimethyl sulfoxide transport via diffusion (extracellular to periplasm)
   Dimethyl sulfoxide [extracellular space] ⇌ Dimethyl sulfoxide [periplasm]
   Genes: phoE [ECD_00238] or ompF [ECD_00933] or ompN [ECD_01348] or ompC [ECD_02142]

90. Dimethyl sulfide transport via diffusion (extracellular to periplasm)
   Dimethyl sulfide [extracellular space] ⇌ Dimethyl sulfide [periplasm]
   Genes: phoE [ECD_00238] or ompF [ECD_00933] or ompN [ECD_01348] or ompC [ECD_02142]

91. DTMP transport via diffusion (extracellular to periplasm)
   DTMP [extracellular space] ⇌ DTMP [periplasm]
   Genes: phoE [ECD_00238] or ompF [ECD_00933] or ompN [ECD_01348] or ompC [ECD_02142]

92. Dopamine transport via diffusion (extracellular to periplasm)
   Dopamine [extracellular space] ⇌ Dopamine [periplasm]
   Genes: phoE [ECD_00238] or ompF [ECD_00933] or ompN [ECD_01348] or ompC [ECD_02142]

93. Doxorubicin transport via diffusion (extracellular to periplasm)
   Doxorubicin [extracellular space] ⇌ Doxorubicin [periplasm]
   Genes: ompN [ECD_01348] or ompC [ECD_02142] or ompF [ECD_00933] or phoE [ECD_00238]

94. DUMP transport via diffusion (extracellular to periplasm)
   DUMP [extracellular space] ⇌ DUMP [periplasm]
   Genes: phoE [ECD_00238] or ompF [ECD_00933] or ompN [ECD_01348] or ompC [ECD_02142]

95. Formaldehyde transport via diffusion (extracellular to periplasm)
   Formaldehyde [extracellular space] ⇌ Formaldehyde [periplasm]
   Genes: phoE [ECD_00238] or ompF [ECD_00933] or ompN [ECD_01348] or ompC [ECD_02142]

96. Iron (II) transport via diffusion (extracellular to periplasm)
   Fe2+ [extracellular space] ⇌ Fe2+ [periplasm]
   Genes: phoE [ECD_00238] or ompF [ECD_00933] or ompN [ECD_01348] or ompC [ECD_02142]

97. Iron (III) transport via diffusion (extracellular to periplasm)
   Iron (Fe3+) [extracellular space] ⇌ Iron (Fe3+) [periplasm]
   Genes: phoE [ECD_00238] or ompF [ECD_00933] or ompN [ECD_01348] or ompC [ECD_02142]

98. Formate transport via diffusion (extracellular to periplasm)
   Formate [extracellular space] ⇌ Formate [periplasm]
   Genes: phoE [ECD_00238] or ompF [ECD_00933] or ompN [ECD_01348] or ompC [ECD_02142]

99. Fructoselysine transporter via diffusion (extracellular)
   Fructoselysine [extracellular space] ⇌ Fructoselysine [periplasm]
   Genes: phoE [ECD_00238] or ompF [ECD_00933] or ompN [ECD_01348] or ompC [ECD_02142]

100. D-fructuronate transport via diffusion (extracellular)
   D-Fructuronate [extracellular space] ⇌ D-Fructuronate [periplasm]
   Genes: phoE [ECD_00238] or ompF [ECD_00933] or ompN [ECD_01348] or ompC [ECD_02142]

101. D-fructose transport via diffusion (extracellular to periplasm)
   D-Fructose [extracellular space] ⇌ D-Fructose [periplasm]
   Genes: phoE [ECD_00238] or ompF [ECD_00933] or ompN [ECD_01348] or ompC [ECD_02142]

102. L-fucose transport via diffusion (extracellular to periplasm)
   L-Fucose [extracellular space] ⇌ L-Fucose [periplasm]
   Genes: phoE [ECD_00238] or ompF [ECD_00933] or ompN [ECD_01348] or ompC [ECD_02142]

103. Fumarate transport via diffusion (extracellular to periplasm)
   Fumarate [extracellular space] ⇌ Fumarate [periplasm]
   Genes: phoE [ECD_00238] or ompF [ECD_00933] or ompN [ECD_01348] or ompC [ECD_02142]

104. Fusidic acid transport via diffusion (extracellular to periplasm)
   Fusidic acid [extracellular space] ⇌ Fusidic acid [periplasm]
   Genes: ompN [ECD_01348] or ompC [ECD_02142] or ompF [ECD_00933] or phoE [ECD_00238]

105. Glycero-3-phosphocholine transport via diffusion (extracellular to periplasm)
   Sn-Glycero-3-phosphocholine [extracellular space] ⇌ Sn-Glycero-3-phosphocholine [periplasm]
   Genes: phoE [ECD_00238] or ompF [ECD_00933] or ompN [ECD_01348] or ompC [ECD_02142]

106. D-glucose 1-phosphate transport via diffusion
   D-Glucose 1-phosphate [extracellular space] ⇌ D-Glucose 1-phosphate [periplasm]
   Genes: phoE [ECD_00238] or ompF [ECD_00933] or ompN [ECD_01348] or ompC [ECD_02142]

107. Glycero-3-phosphoethanolamine transport via diffusion (extracellular to periplasm)
   Sn-Glycero-3-phosphoethanolamine [extracellular space] ⇌ Sn-Glycero-3-phosphoethanolamine [periplasm]
   Genes: ompF [ECD_00933] or ompN [ECD_01348] or ompC [ECD_02142] or phoE [ECD_00238]

108. Glycerophoglycerol transport via diffusion (extracellular to periplasm)
   Glycerophosphoglycerol [extracellular space] ⇌ Glycerophosphoglycerol [periplasm]
   Genes: phoE [ECD_00238] or ompF [ECD_00933] or ompN [ECD_01348] or ompC [ECD_02142]

109. Glycero-3-phospho-1-inositol transport via diffusion (extracellular to periplasm)
   Sn-Glycero-3-phospho-1-inositol [extracellular space] ⇌ Sn-Glycero-3-phospho-1-inositol [periplasm]
   Genes: phoE [ECD_00238] or ompF [ECD_00933] or ompN [ECD_01348] or ompC [ECD_02142]

110. Glycerophosphserine transport via diffusion (extracellular to periplasm)
   Glycerophosphoserine [extracellular space] ⇌ Glycerophosphoserine [periplasm]
   Genes: phoE [ECD_00238] or ompF [ECD_00933] or ompN [ECD_01348] or ompC [ECD_02142]

111. Gamma-butyrobetaine transport via diffusion (extracellular to periplasm)
   Gamma-butyrobetaine [extracellular space] ⇌ Gamma-butyrobetaine [periplasm]
   Genes: phoE [ECD_00238] or ompF [ECD_00933] or ompN [ECD_01348] or ompC [ECD_02142]

112. Glucose 6-phosphate transport via diffusion (extracellular to periplasm)
   D-Glucose 6-phosphate [extracellular space] ⇌ D-Glucose 6-phosphate [periplasm]
   Genes: phoE [ECD_00238] or ompF [ECD_00933] or ompN [ECD_01348] or ompC [ECD_02142]

113. GDP transport via diffusion (extracellular to periplasm)
   GDP [extracellular space] ⇌ GDP [periplasm]
   Genes: ompN [ECD_01348] or ompC [ECD_02142] or ompF [ECD_00933] or phoE [ECD_00238]

114. D-galactose 1-phosphate transport via diffusion (extracellular to periplasm)
   Alpha-D-Galactose 1-phosphate [extracellular space] ⇌ Alpha-D-Galactose 1-phosphate [periplasm]
   Genes: phoE [ECD_00238] or ompF [ECD_00933] or ompN [ECD_01348] or ompC [ECD_02142]

115. Beta D-galactose transport via diffusion (extracellular to periplasm)
   Beta D-Galactose [extracellular space] ⇌ Beta D-Galactose [periplasm]
   Genes: phoE [ECD_00238] or ompF [ECD_00933] or ompN [ECD_01348] or ompC [ECD_02142]

116. L-galactonate transport via diffusion (extracellular to periplasm)
   L-Galactonate [extracellular space] ⇌ L-Galactonate [periplasm]
   Genes: ompC [ECD_02142] or ompN [ECD_01348] or ompF [ECD_00933] or phoE [ECD_00238]

117. D-galactonate transport via diffusion (extracellular to periplasm)
   D-Galactonate [extracellular space] ⇌ D-Galactonate [periplasm]
   Genes: phoE [ECD_00238] or ompF [ECD_00933] or ompN [ECD_01348] or ompC [ECD_02142]

118. D-galactarte transport via diffusion (extracellular to periplasm)
   D-Galactarate [extracellular space] ⇌ D-Galactarate [periplasm]
   Genes: phoE [ECD_00238] or ompF [ECD_00933] or ompN [ECD_01348] or ompC [ECD_02142]

119. D-gluconate transport via diffusion (extracellular to periplasm)
   D-Gluconate [extracellular space] ⇌ D-Gluconate [periplasm]
   Genes: phoE [ECD_00238] or ompF [ECD_00933] or ompN [ECD_01348] or ompC [ECD_02142]

120. Galactitol transport via diffusion (extracellular to periplasm)
   Galactitol [extracellular space] ⇌ Galactitol [periplasm]
   Genes: phoE [ECD_00238] or ompF [ECD_00933] or ompN [ECD_01348] or ompC [ECD_02142]

121. D-galacturonate transport via diffusion (extracellular to periplasm)
   D-Galacturonate [extracellular space] ⇌ D-Galacturonate [periplasm]
   Genes: phoE [ECD_00238] or ompF [ECD_00933] or ompN [ECD_01348] or ompC [ECD_02142]

122. D-galactose transport via diffusion (extracellular to periplasm)
   D-Galactose [extracellular space] ⇌ D-Galactose [periplasm]
   Genes: phoE [ECD_00238] or ompF [ECD_00933] or ompN [ECD_01348] or ompC [ECD_02142]

123. D-glucarate transport via diffusion (extracellular to periplasm)
   D-Glucarate [extracellular space] ⇌ D-Glucarate [periplasm]
   Genes: phoE [ECD_00238] or ompF [ECD_00933] or ompN [ECD_01348] or ompC [ECD_02142]

124. D-glucuronate 1-phosphate transport via diffusion (extracellular to periplasm)
   D-Glucuronate 1-phosphate [extracellular space] ⇌ D-Glucuronate 1-phosphate [periplasm]
   Genes: phoE [ECD_00238] or ompF [ECD_00933] or ompN [ECD_01348] or ompC [ECD_02142]

125. D-glucuronat transport via diffusion (extracellular to periplasm)
   D-Glucuronate [extracellular space] ⇌ D-Glucuronate [periplasm]
   Genes: phoE [ECD_00238] or ompF [ECD_00933] or ompN [ECD_01348] or ompC [ECD_02142]

126. D-glucosamine 6-phosphate transport via diffusion (extracellular to periplasm)
   D-Glucosamine 6-phosphate [extracellular space] ⇌ D-Glucosamine 6-phosphate [periplasm]
   Genes: phoE [ECD_00238] or ompF [ECD_00933] or ompN [ECD_01348] or ompC [ECD_02142]

127. D-glucosamine transport via diffusion (extracellular to periplasm)
   D-Glucosamine [extracellular space] ⇌ D-Glucosamine [periplasm]
   Genes: phoE [ECD_00238] or ompF [ECD_00933] or ompN [ECD_01348] or ompC [ECD_02142]

128. Glucose transport via diffusion (extracellular to periplasm)
   D-Glucose [extracellular space] ⇌ D-Glucose [periplasm]
   Genes: phoE [ECD_00238] or ompF [ECD_00933] or ompN [ECD_01348] or ompC [ECD_02142]

129. L-glutamate transport via diffusion (extracellular to periplasm)
   L-Glutamate [extracellular space] ⇌ L-Glutamate [periplasm]
   Genes: phoE [ECD_00238] or ompF [ECD_00933] or ompN [ECD_01348] or ompC [ECD_02142]

130. Glyceraldehyde transport via diffusion (extracellular to periplasm)
   D-Glyceraldehyde [extracellular space] ⇌ D-Glyceraldehyde [periplasm]
   Genes: phoE [ECD_00238] or ompF [ECD_00933] or ompN [ECD_01348] or ompC [ECD_02142]

131. L-glutamine transport via diffusion (extracellular to periplasm)
   L-Glutamine [extracellular space] ⇌ L-Glutamine [periplasm]
   Genes: phoE [ECD_00238] or ompF [ECD_00933] or ompN [ECD_01348] or ompC [ECD_02142]

132. Glycine betaine transport via diffusion (extracellular to periplasm)
   Glycine betaine [extracellular space] ⇌ Glycine betaine [periplasm]
   Genes: phoE [ECD_00238] or ompF [ECD_00933] or ompN [ECD_01348] or ompC [ECD_02142]

133. Glycerol-2-phosphate transport via diffusion (extracellular to periplasm)
   Glycerol 2-phosphate [extracellular space] ⇌ Glycerol 2-phosphate [periplasm]
   Genes: ompC [ECD_02142] or phoE [ECD_00238] or ompF [ECD_00933] or ompN [ECD_01348]

134. Glycerol-3-phosphate transport via diffusion (extracellular to periplasm)
   Glycerol 3-phosphate [extracellular space] ⇌ Glycerol 3-phosphate [periplasm]
   Genes: phoE [ECD_00238] or ompF [ECD_00933] or ompN [ECD_01348] or ompC [ECD_02142]